NCR3LG1 (Homo sapiens): relations recorded in Comparative Toxicogenomics Database

NCR3LG1 is affected by 17beta-estradiol [PMID 31614463, 36828454]; 2-palmitoylglycerol [PMID 37199045]; Didecyldimethylammonium [PMID 32763356]; N-methyl-4-phenylpyridinium [PMID 24810058]; all-trans-retinoic acid [PMID 33167477]; benzo[a]pyrene [PMID 27901495]; bisphenol A [PMID 30903817, 31601247, 32387340, 36828454]; caffeine [PMID 35688186]; cisplatin [PMID 27392435, 27594783]; dicrotophos [PMID 28302478]; dioxygen [PMID 26516004]; doxorubicin [PMID 29803840]; entinostat [PMID 27188386]; ethyl methanesulfonate [PMID 23649840]; formaldehyde [PMID 23649840]; fulvestrant [PMID 31601247]; isoniazide [PMID 32060585]; ketoconazole [PMID 32060585]; methyl methanesulfonate [PMID 23649840]; methylisothiazolinone [PMID 31629900]; nickel atom [PMID 23195993]; perfluorooctanoic acid [PMID 26879310]; promethazine [PMID 32060585]; rotenone [PMID 29955902]; sodium arsenite [PMID 34032870].
NCR3LG1 is affected by sunitinib [PMID 31533062]; testosterone [PMID 33359661]; triclosan [PMID 30510588]; tunicamycin [PMID 29453283]; urethane [PMID 28818685]; valproic acid [PMID 23179753, 24935251, 27188386, 28001369]; vorinostat [PMID 27188386]; zearalenone [PMID 36828454].